Regulon: T-box(Tyr) regulon
Species: Clostridium acetobutylicum ATCC 824
Database: RegPrecise 3
Biological process: Amino acid metabolism
Effector: Tyr-tRNA
Regulator family: RF00230
Regulog: T-box(Tyr) - Clostridiaceae
Regulator type: RNA regulatory element
Size: 1 genes in 1 operons
Method: comparative genomics reconstruction; positions are relative to the first gene's start codon

Regulated operons:
Operon tyrZ
  Element: TAAATGCATTGAAGA... at -324 (score 105.9)
  tyrZ (CAC0780): Tyrosyl-tRNA synthetase (EC 6.1.1.1) ## cluster 2
